Signalling family: OSM signalling
Organism: Homo sapiens
Source: CellChatDB v2

Ligand -> receptor pairs (+ joins subunits):
OSM -> LIFR+IL6ST (secreted signaling; KEGG: hsa04060)
OSM -> OSMR+IL6ST (secreted signaling; KEGG: hsa04060)

Ligand-side genes: OSM (Oncostatin-M)
Receptor genes: IL6ST (Interleukin-6 receptor subunit beta); LIFR (Leukemia inhibitory factor receptor); OSMR (Oncostatin-M-specific receptor subunit beta)